Ahdc1 mouse PMID:37819197
Organism: Mus musculus
Type: Gene Ontology causal activity model
Gene products: Ahdc1, Lep

Activities in causal order:
1. activity of Ahdc1 [mutant phenotype: PMID 37819197]
   is causally upstream of or within adipose tissue development [mutant phenotype: PMID 37819197]
2. activity of Ahdc1 [mutant phenotype: PMID 37819197]
   is causally upstream of or within energy reserve metabolic process [mutant phenotype: PMID 37819197]
3. activity of Ahdc1 [mutant phenotype: PMID 37819197]
   is causally upstream of or within aerobic respiration [mutant phenotype: PMID 37819197]
4. activity of Ahdc1 [mutant phenotype: PMID 37819197]
   is causally upstream of or within response to insulin [mutant phenotype: PMID 37819197]
5. activity of Ahdc1 [mutant phenotype: PMID 37819197]
   is causally upstream of or within glycolipid metabolic process [mutant phenotype: PMID 37819197]
6. activity of Ahdc1 [mutant phenotype: PMID 37819197]
   is causally upstream of or within step 7 (hormone metabolic process) [mutant phenotype: PMID 37819197]
7. hormone metabolic process
   input: Lep [PMID 37819197]
8. activity of Ahdc1 [mutant phenotype: PMID 37819197]
   is causally upstream of or within liver development [mutant phenotype: PMID 37819197]